Markov model
Utility of routine evaluations for rejection in patients greater than 2 years after heart transplantation. Jessica R. Golbus, et al. ESC Heart Fail. 2020 Aug;7(4):1809-1816. PMC7373902, F1

Markov model. Patients move between health states on the basis of transition probabilities assuming 30 day cycles. Patients can enter the model in the well state or with signs or symptoms of rejection. During each cycle, patients can either (i) remain well; (ii) experience asymptomatic rejection, if following a pathway of routine GEPs or EMBs; (iii) experience symptomatic acute rejection; or (iv) die. Patients with rejection detected within 90 days of a prior rejection episode were assumed to enter the model with signs or symptoms of rejection. ACR, acute cellular rejection; AMR, antibody‐mediated rejection; EMB, endomyocardial biopsy; GEP, gene expression profile; S/Sx, signs and symptoms.
